Esr1: innate immunity interactions
Curated in InnateDB. Organism: Mus musculus.

Complex of 3 interactors (physical association). pull down, PMID 14701856
Esr1 interacts with Cldn5 (physical association; Cldn5 dna). chromatin immunoprecipitation assay, endothelial cell, brain microvascular endothelial cell, PMID 24846172
Esr1 physically interacts with Pak1 (physical interaction). anti bait coimmunoprecipitation, uterus, PMID 12374744